One subsystem of Chang2011_MetabolicNetworkReconstruction_ChlamydomonasReinhardtii (BioModels MODEL1106200000), a genome-scale metabolic model of Chlamydomonas reinhardtii: 119 reactions and 60 genes.

- 1-Aminocyclopropane-1-carboxylate [cytosol] ⇌ 1-Aminocyclopropane-1-carboxylate [chloroplast]. 1-Aminocyclopropane-1-carboxylate transport, chloroplast, no gene assigned.
- (R)-2,3-Dihydroxy-3-methylbutanoate [cytosol] ⇌ (R)-2,3-Dihydroxy-3-methylbutanoate [chloroplast]. 2,3-Dihydroxy-3-methylbutanoate transport, chloroplast, no gene assigned.
- (R)-2,3-Dihydroxy-3-methylpentanoate [cytosol] ⇌ (R)-2,3-Dihydroxy-3-methylpentanoate [chloroplast]. 2,3-Dihydroxy-3-methylpentanoate transport, chloroplast, no gene assigned.
- 2-Phosphoglycolate [chloroplast] ⇌ 2-Phosphoglycolate [cytosol]. 2-Phosphoglycolate transport via passive diffusion, chloroplast, no gene assigned.
- D-Glycerate 2-phosphate [cytosol] ⇌ D-Glycerate 2-phosphate [chloroplast]. glycerate transport, chloroplast, no gene assigned.
- 3-Carboxy-3-hydroxy-4-methylpentanoate [cytosol] ⇌ 3-Carboxy-3-hydroxy-4-methylpentanoate [chloroplast]. 3-Carboxy-3-hydroxy-4-methylpentanoate transport, chloroplast, no gene assigned.
- 3-Methyl-2-oxobutanoate [cytosol] ⇌ 3-Methyl-2-oxobutanoate [chloroplast]. 3-Methyl-2-oxobutanoate transport, chloroplast, no gene assigned.
- 3-Phospho-D-glycerate [cytosol] + Phosphate [chloroplast] ⇌ 3-Phospho-D-glycerate [chloroplast] + Phosphate [cytosol]. 3-Phospho-D-glycerate transport via triose phosphate translocator (from chloroplast), encoded by CRv4_Au5.s14.g5515.t1 or CRv4_Au5.s15.g5921.t1 or CRv4_Au5.s2.g8924.t1 or CRv4_Au5.s8.g14736.t1 or CRv4_Au5.s9.g15789.t1.
- 4-Aminobutanoate [cytosol] ⇌ 4-Aminobutanoate [chloroplast]. 4-aminobutanoate transport via diffusion, chloroplast, no gene assigned.
- 4-Aminobutanoate [cytosol] + H+ [cytosol] → 4-Aminobutanoate [chloroplast] + H+ [chloroplast]. Gamma-aminobutyric acid permease, chloroplast, encoded by CRv4_Au5.s4.g11803.t1.
- 5-Methylthioadenosine [cytosol] ⇌ 5-Methylthioadenosine [chloroplast]. 5-Methylthioadenosine transport via diffusion, chloroplast, no gene assigned.
- 6-phospho-D-glucono-1,5-lactone [cytosol] ⇌ 6-phospho-D-glucono-1,5-lactone [chloroplast]. 6-phospho-D-glucono-1,5-lactone transport via diffusion, chloroplast, no gene assigned.
- Acetyl-CoA [cytosol] + Coenzyme A [chloroplast] ⇌ Acetyl-CoA [chloroplast] + Coenzyme A [cytosol]. Acetyl-CoA:CoA antiporter, chloroplast, encoded by CRv4_Au5.s7.g14228.t1.
- O-Acetyl-L-serine [chloroplast] → O-Acetyl-L-serine [cytosol]. efflux pump for O-acetylserine, chloroplast, encoded by CRv4_Au5.s12.g3233.t1.
- Acetate [cytosol] ⇌ Acetate [chloroplast]. acetate transport, chloroplast, no gene assigned.
- 5-amino-1-(5-phospho-D-ribosyl)imidazole [cytosol] ⇌ 5-amino-1-(5-phospho-D-ribosyl)imidazole [chloroplast] + H+ [chloroplast]. AIR transport, chloroplast, no gene assigned.
- 2-Oxoglutarate [cytosol] + Sodium [cytosol] ⇌ 2-Oxoglutarate [chloroplast] + Sodium [chloroplast]. 2-oxoglutarate transport to chloroplast by sodium-ion symport, no gene assigned.
- 2-Oxoglutarate [cytosol] + L-Malate [chloroplast] ⇌ 2-Oxoglutarate [chloroplast] + L-Malate [cytosol]. aKG/malate antiport, encoded by CRv4_Au5.s17.g7311.t1.
- L-Malate [cytosol] + Sodium [cytosol] ⇌ L-Malate [chloroplast] + Sodium [chloroplast]. L-malate transport to chloroplast by sodium-ion symport, no gene assigned.
- L-Malate [chloroplast] + Oxaloacetate [cytosol] → L-Malate [cytosol] + Oxaloacetate [chloroplast]. malate/oxaloacetate shuttle, chloroplast, no gene assigned.
- L-Glutamate [chloroplast] + L-Malate [cytosol] → L-Glutamate [cytosol] + L-Malate [chloroplast]. malate/glutamate antiport, encoded by CRv4_Au5.s17.g7309.t1 or CRv4_Au5.s17.g7310.t1 or CRv4_Au5.s17.g7311.t1 or CRv4_Au5.s6.g12607.t1.
- beta-Alanine [cytosol] ⇌ beta-Alanine [chloroplast]. beta-alanine transport, chloroplast, no gene assigned.
- S-Adenosylmethioninamine [cytosol] ⇌ S-Adenosylmethioninamine [chloroplast]. S-Adenosylmethioninamine transport via diffusion, chloroplast, no gene assigned.
- S-Adenosyl-L-homocysteine [cytosol] + S-Adenosyl-L-methionine [chloroplast] ⇌ S-Adenosyl-L-homocysteine [chloroplast] + S-Adenosyl-L-methionine [cytosol]. S-Adenosyl-L-methionine reversible transport, chloroplast, encoded by CRv4_Au5.s6.g13125.t1.
- AMP [cytosol] ⇌ AMP [chloroplast]. AMP transport, chloroplast, no gene assigned.
- L-Aspartate [cytosol] + Sodium [cytosol] ⇌ L-Aspartate [chloroplast] + Sodium [chloroplast]. Aspartate:Na+ symporter, chloroplast, encoded by CRv4_Au5.s10.g767.t1.
- L-Aspartate [cytosol] + H+ [cytosol] ⇌ L-Aspartate [chloroplast] + H+ [chloroplast]. Amino acid transporter (asp-L), chloroplast, encoded by CRv4_Au5.s6.g12686.t1.
- L-Aspartate 4-semialdehyde [cytosol] ⇌ L-Aspartate 4-semialdehyde [chloroplast]. aspartate semialdehyde transport, chloroplast, no gene assigned.
- ADP [cytosol] + ATP [chloroplast] + 3 H+ [cytosol] → ADP [chloroplast] + ATP [cytosol] + 3 H+ [chloroplast]. ADP/ATP transporter, chloroplast, encoded by CRv4_Au5.s17.g7006.t1 or CRv4_Au5.s41.g11876.t1.
- CMP [cytosol] ⇌ CMP [chloroplast]. CMP transport via diffusion, chloroplast, no gene assigned.
- CO2 [cytosol] → CO2 [chloroplast]. CO2 chloroplast transport, no gene assigned.
- Coenzyme A [cytosol] ⇌ Coenzyme A [chloroplast]. CoA transporter, chloroplast, no gene assigned.
- CTP [cytosol] ⇌ CTP [chloroplast]. CTP transport via diffusion, chloroplast, no gene assigned.
- L-Cysteine [cytosol] ⇌ L-Cysteine [chloroplast]. cysteine transport, chloroplast, no gene assigned.
- Dihydroxyacetone phosphate [cytosol] + Phosphate [chloroplast] ⇌ Dihydroxyacetone phosphate [chloroplast] + Phosphate [cytosol]. Dihydroxyacetone phosphate transport via triose-phosphate translocator (from chloroplast), encoded by CRv4_Au5.s14.g5515.t1 or CRv4_Au5.s15.g5921.t1 or CRv4_Au5.s2.g8924.t1 or CRv4_Au5.s8.g14736.t1 or CRv4_Au5.s9.g15789.t1.
- Dimethylallyl diphosphate [chloroplast] ⇌ Dimethylallyl diphosphate [cytosol]. dimethylallyl-diphosphate transport, no gene assigned.
- Ethanol [cytosol] ⇌ Ethanol [chloroplast]. ethanol transport to chloroplast (diffusion), no gene assigned.
- beta-D-Fructose 6-phosphate [chloroplast] + Phosphate [cytosol] → beta-D-Fructose 6-phosphate [cytosol] + Phosphate [chloroplast]. Fructose-6-phosphate transport via hexose-phosphate translocator, chloroplast, no gene assigned.
- beta-D-Fructose 6-phosphate [chloroplast] → beta-D-Fructose 6-phosphate [cytosol]. beta-fructose 6-phosphate transport, chloroplast, no gene assigned.
- Hexadecanoate (n-C16:0) [chloroplast] ⇌ Hexadecanoate (n-C16:0) [cytosol]. fatty acid transport (16:0), no gene assigned.
- Hexadecenoate (16:1(9Z)) [chloroplast] ⇌ Hexadecenoate (16:1(9Z)) [cytosol]. fatty acid transport (16:1(9Z)), no gene assigned.
- octadecanoate (n-C18:0) [chloroplast] ⇌ octadecanoate (n-C18:0) [cytosol]. fatty acid transport (18:0), no gene assigned.
- octadecenoate (18:1(11Z)) [chloroplast] ⇌ octadecenoate (18:1(11Z)) [cytosol]. fatty acid transport (18:1(11Z)), no gene assigned.
- octadecenoate (18:1(9Z)) [chloroplast] ⇌ octadecenoate (18:1(9Z)) [cytosol]. fatty acid transport (18:1(9Z)), no gene assigned.
- Flavin adenine dinucleotide reduced [cytosol] ⇌ Flavin adenine dinucleotide reduced [chloroplast]. FADH2 transport, chloroplast, no gene assigned.
- Flavin adenine dinucleotide oxidized [cytosol] ⇌ Flavin adenine dinucleotide oxidized [chloroplast]. FAD transport by free diffusion, chloroplast, no gene assigned.
- Fe2+ [cytosol] → Fe2+ [chloroplast]. ferrous iron transport, chloroplast, encoded by (CRv4_Au5.s7.g14534.t1 and CRv4_Au5.s7.g14533.t1) or (CRv4_Au5.s23.g9861.t1 and CRv4_Au5.s12.g3671.t1).
- ATP [cytosol] + Fe3+ [cytosol] + H2O [cytosol] → ADP [cytosol] + Fe3+ [chloroplast] + H+ [cytosol] + Phosphate [cytosol]. ferric iron transport (ABC-type), chloroplast (EC 3.6.3.30), encoded by CRv4_Au5.s6.g13383.t1.
- Formate [chloroplast] + H+ [chloroplast] → Formate [cytosol] + H+ [cytosol]. formate transport out via proton symport, chloroplast, encoded by CRv4_Au5.s12.g3889.t1 or CRv4_Au5.s6.g13574.t1 or CRv4_Au5.s9.g15694.t1.
- trans,trans-Farnesyl diphosphate [chloroplast] ⇌ trans,trans-Farnesyl diphosphate [cytosol]. farnesyl pyrophosphate transport, no gene assigned.
- D-Glucose 1-phosphate [cytosol] + Phosphate [chloroplast] ⇌ D-Glucose 1-phosphate [chloroplast] + Phosphate [cytosol]. Glucose 1-phosphate:pi antiporter, chloroplast, encoded by CRv4_Au5.s14.g5515.t1 or CRv4_Au5.s15.g5921.t1 or CRv4_Au5.s2.g8924.t1 or CRv4_Au5.s8.g14736.t1 or CRv4_Au5.s9.g15789.t1.
- D-glyceraldehyde 3-phosphate [cytosol] + Phosphate [chloroplast] ⇌ D-glyceraldehyde 3-phosphate [chloroplast] + Phosphate [cytosol]. Glyceraldehyde 3-phosphate transport via triose-phosphate translocator (from chloroplast), encoded by CRv4_Au5.s14.g5515.t1 or CRv4_Au5.s15.g5921.t1 or CRv4_Au5.s2.g8924.t1 or CRv4_Au5.s8.g14736.t1 or CRv4_Au5.s9.g15789.t1.
- alpha-D-glucose 6 phosphate [cytosol] + Phosphate [chloroplast] ⇌ alpha-D-glucose 6 phosphate [chloroplast] + Phosphate [cytosol]. alpha-glucose 6-phosphate:pi antiporter, chloroplast, encoded by CRv4_Au5.s14.g5515.t1 or CRv4_Au5.s15.g5921.t1 or CRv4_Au5.s2.g8924.t1 or CRv4_Au5.s8.g14736.t1 or CRv4_Au5.s9.g15789.t1.
- beta-D-glucose 6-phosphate [cytosol] + Phosphate [chloroplast] ⇌ beta-D-glucose 6-phosphate [chloroplast] + Phosphate [cytosol]. beta-glucose 6-phosphate:pi antiporter, chloroplast, encoded by CRv4_Au5.s14.g5515.t1 or CRv4_Au5.s15.g5921.t1 or CRv4_Au5.s2.g8924.t1 or CRv4_Au5.s8.g14736.t1 or CRv4_Au5.s9.g15789.t1.
- D-Galactose [cytosol] + H+ [cytosol] ⇌ D-Galactose [chloroplast] + H+ [chloroplast]. Galactose:H+ symporter, chloroplast, encoded by CRv4_Au5.s3.g11276.t1.
- L-Glutamine [cytosol] + H+ [cytosol] ⇌ L-Glutamine [chloroplast] + H+ [chloroplast]. Vacuolar amino acid transporter (gln-L), chloroplast, encoded by CRv4_Au5.s13.g4507.t1.
- 4-Aminobutanoate [cytosol] + L-Glutamate [chloroplast] → 4-Aminobutanoate [chloroplast] + L-Glutamate [cytosol]. Glutamate:gamma-aminobutyrate antiporter, chloroplast irreversible, encoded by CRv4_Au5.s6.g13244.t1.
- L-Glutamate [chloroplast] + Sodium [chloroplast] → L-Glutamate [cytosol] + Sodium [cytosol]. Glutamate:Na+ symporter, chloroplast, encoded by CRv4_Au5.s10.g767.t1.
- L-Glutamate [chloroplast] + H+ [chloroplast] → L-Glutamate [cytosol] + H+ [cytosol]. Amino acid transporter (glu-L), chloroplast, encoded by CRv4_Au5.s6.g12686.t1.
- Glycerol 3-phosphate [chloroplast] → Glycerol 3-phosphate [cytosol]. glycerol 3-phosphate transport (chloroplast), encoded by CRv4_Au5.s12.g3133.t1.
- Glycolate [cytosol] ⇌ Glycolate [chloroplast]. glycolate transport, chloroplast, no gene assigned.
- Glycerol [cytosol] + H+ [cytosol] ⇌ Glycerol [chloroplast] + H+ [chloroplast]. Glycerol:H+ symporter, chloroplast, encoded by CRv4_Au5.s14.g5402.t1.
- Glycine [cytosol] + Sodium [cytosol] ⇌ Glycine [chloroplast] + Sodium [chloroplast]. Neutral amino acid transporter (gly), chloroplast, encoded by CRv4_Au5.s2.g9042.t1.
- Glycine [cytosol] + H+ [cytosol] ⇌ Glycine [chloroplast] + H+ [chloroplast]. Amino acid transporter (gly), chloroplast, encoded by CRv4_Au5.s1.g1788.t1 or CRv4_Au5.s7.g14019.t1.
- Geranyl diphosphate [chloroplast] ⇌ Geranyl diphosphate [cytosol]. geranyl pyrophosphate transport, no gene assigned.
- H2O [cytosol] ⇌ H2O [chloroplast]. H2O transport, chloroplast, encoded by CRv4_Au5.s12.g4049.t1 or CRv4_Au5.s17.g7269.t1.
- H2 [cytosol] ⇌ H2 [chloroplast]. hydrogen transport, chloroplast, no gene assigned.
- H+ [cytosol] + Bicarbonate [cytosol] → H+ [chloroplast] + Bicarbonate [chloroplast]. hco3 transport, chloroplast, no gene assigned.
- L-Homocysteine [cytosol] ⇌ L-Homocysteine [chloroplast]. homocysteine transport, chloropalst, no gene assigned.
- Homogentisate [cytosol] ⇌ Homogentisate [chloroplast]. homogentisate transport, no gene assigned.
- H+ [cytosol] + L-Histidine [cytosol] ⇌ H+ [chloroplast] + L-Histidine [chloroplast]. Amino acid transporter (his-L), chloroplast, encoded by CRv4_Au5.s1.g1788.t1 or CRv4_Au5.s7.g14019.t1.
- H+ [cytosol] + L-Isoleucine [cytosol] ⇌ H+ [chloroplast] + L-Isoleucine [chloroplast]. Vacuolar amino acid transporter (ile-L), chloroplast, encoded by CRv4_Au5.s13.g4507.t1.
- IMP [cytosol] ⇌ IMP [chloroplast]. IMP transport, chloroplast, no gene assigned.
- Isopentenyl diphosphate [chloroplast] ⇌ Isopentenyl diphosphate [cytosol]. isopentenyl-diphosphate transport, no gene assigned.
- H+ [cytosol] + L-Leucine [cytosol] ⇌ H+ [chloroplast] + L-Leucine [chloroplast]. Vacuolar amino acid transporter (leu-L), chloroplast, encoded by CRv4_Au5.s13.g4507.t1.
- linoleic acid (all cis C18:2) n-6 [cytosol] ⇌ linoleic acid (all cis C18:2) n-6 [chloroplast]. linoleic acid transport, chloroplast, encoded by CRv4_Au5.s16.g6221.t1.
- D-Mannose [cytosol] ⇌ D-Mannose [chloroplast]. mannose transport, chloroplast, no gene assigned.
- H+ [cytosol] + 5,10-Methenyltetrahydrofolate [cytosol] ⇌ H+ [chloroplast] + 5,10-Methenyltetrahydrofolate [chloroplast]. 5,10-Methenyltetrahydrofolate uptake carrier, chloroplast, encoded by CRv4_Au5.s6.g13617.t1 or CRv4_Au5.s14.g5379.t1.
- Magnesium [cytosol] ⇌ Magnesium [chloroplast]. Divalent cation (Mg2+) transport system, chloroplast, encoded by CRv4_Au5.s13.g4356.t1.
- ATP [chloroplast] + H2O [chloroplast] + Sodium [chloroplast] → ADP [chloroplast] + H+ [chloroplast] + Sodium [cytosol] + Phosphate [chloroplast]. Na+-translocating F-type ATPase, chloroplast (EC 3.6.3.15, 3.6.3.7), encoded by CRv4_Au5.s18.g8048.t1.
- H+ [chloroplast] + Sodium [cytosol] ⇌ H+ [cytosol] + Sodium [chloroplast]. Na+/H+ antiporter, chloroplast, encoded by CRv4_Au5.s16.g6479.t1 or CRv4_Au5.s2.g9429.t1.
- Sodium [cytosol] ⇌ Sodium [chloroplast]. Voltage-sensitive Na+ channel, chloroplast, encoded by CRv4_Au5.s16.g6362.t1.
- Nicotinamide adenine dinucleotide - reduced [cytosol] ⇌ Nicotinamide adenine dinucleotide - reduced [chloroplast]. nadh transport, chloroplast, no gene assigned.
- Nicotinamide adenine dinucleotide phosphate - reduced [chloroplast] → Nicotinamide adenine dinucleotide phosphate - reduced [cytosol]. NADPH transport, no gene assigned.
- Nicotinamide adenine dinucleotide phosphate [cytosol] ⇌ Nicotinamide adenine dinucleotide phosphate [chloroplast]. NADP transport  by free diffusion, chloroplast, no gene assigned.
- Nicotinamide adenine dinucleotide [cytosol] → Nicotinamide adenine dinucleotide [chloroplast]. nad transport, chloroplast, no gene assigned.
- H+ [cytosol] + Ammonium [cytosol] ⇌ H+ [chloroplast] + Ammonium [chloroplast]. ammonia transport, chloroplast, no gene assigned.
- Nitrite [cytosol] ⇌ Nitrite [chloroplast]. nitrite transport, chloroplast, encoded by CRv4_Au5.s2.g9015.t2 or CRv4_Au5.s9.g15392.t1 or CRv4_Au5.s9.g15690.t1.
- O2 [cytosol] ⇌ O2 [chloroplast]. O2 transport (diffusion), chloroplast, no gene assigned.
- Adenosine 3',5'-bisphosphate [cytosol] + 3'-Phosphoadenylyl sulfate [chloroplast] ⇌ Adenosine 3',5'-bisphosphate [chloroplast] + 3'-Phosphoadenylyl sulfate [cytosol]. PAPS:PAP antiporter, chloroplast, encoded by CRv4_Au5.s6.g12600.t1.
- Phosphoenolpyruvate [cytosol] + Phosphate [chloroplast] → Phosphoenolpyruvate [chloroplast] + Phosphate [cytosol]. Phosphoenolpyruvate:Pi antiporter, chloroplast, encoded by CRv4_Au5.s2.g8924.t1 or CRv4_Au5.s3.g10394.t1 or CRv4_Au5.s6.g12674.t1 or CRv4_Au5.s8.g15049.t1 or CRv4_Au5.s8.g15107.t1.
- Protoheme [chloroplast] ⇌ Protoheme [cytosol]. protoheme transport (chloroplast), no gene assigned.
- L-Phenylalanine [cytosol] ⇌ L-Phenylalanine [chloroplast]. phenylalanine transport, chloroplast, no gene assigned.
- Sodium [chloroplast] + Phosphate [chloroplast] → Sodium [cytosol] + Phosphate [cytosol]. Pi:Na+ symporter, chloroplast, encoded by CRv4_Au5.s12.g2868.t1 or CRv4_Au5.s12.g2906.t1 or CRv4_Au5.s2.g9693.t1 or CRv4_Au5.s2.g9695.t1.
- Palmitoyl-CoA (n-C16:0CoA) [cytosol] ⇌ Palmitoyl-CoA (n-C16:0CoA) [chloroplast]. palmitoyl-CoA transport (chloroplast), no gene assigned.
- Propionate (n-C3:0) [cytosol] ⇌ Propionate (n-C3:0) [chloroplast]. propanoate transport, chloroplast, no gene assigned.
- Propanoyl-CoA [cytosol] ⇌ Propanoyl-CoA [chloroplast]. propanoyl-CoA transport, chloroplast, no gene assigned.
- Prephenate [cytosol] ⇌ Prephenate [chloroplast]. prephenate transport, chloroplast, no gene assigned.
- H+ [chloroplast] + Diphosphate [chloroplast] → Diphosphate [cytosol]. PPI chloroplast transport, no gene assigned.
- H+ [chloroplast] + Putrescine [cytosol] ⇌ H+ [cytosol] + Putrescine [chloroplast]. putrecine:proton antiporter (reversible), chloroplast, encoded by CRv4_Au5.s11.g2503.t1.
- Pyruvate [cytosol] ⇌ Pyruvate [chloroplast]. pyruvate transport by free diffusion, chloroplast, no gene assigned.
- alpha-D-Ribose 5-phosphate [cytosol] ⇌ alpha-D-Ribose 5-phosphate [chloroplast]. Ribose 5-phosphate exchange, chloroplast, no gene assigned.
- Riboflavin [cytosol] ⇌ Riboflavin [chloroplast]. riboflavin transport, chloroplast, no gene assigned.
- Sodium [cytosol] + L-Serine [cytosol] ⇌ Sodium [chloroplast] + L-Serine [chloroplast]. Neutral amino acid transporter (ser-L), chloroplast, encoded by CRv4_Au5.s2.g9042.t1.
- H+ [cytosol] + L-Serine [cytosol] ⇌ H+ [chloroplast] + L-Serine [chloroplast]. Amino acid transporter (ser-L), chloroplast, encoded by CRv4_Au5.s1.g1788.t1 or CRv4_Au5.s7.g14019.t1.
- HSO3- [cytosol] ⇌ HSO3- [chloroplast]. sulfite tranport, chloroplast, no gene assigned.
- Sulfoquinovosyldiacylglycerol (1-(11Z)-octadecenoyl,2-hexadecanoyl, 18:1(11Z)/16:0) [chloroplast] ⇌ Sulfoquinovosyldiacylglycerol (1-(11Z)-octadecenoyl,2-hexadecanoyl, 18:1(11Z)/16:0) [cytosol]. sulfolipid transport (18:1(11Z)/16:0), no gene assigned.
- Sulfoquinovosyldiacylglycerol (1-(9Z)-octadecenoyl,2-hexadecanoyl, 18:1(9Z)/16:0) [chloroplast] ⇌ Sulfoquinovosyldiacylglycerol (1-(9Z)-octadecenoyl,2-hexadecanoyl, 18:1(9Z)/16:0) [cytosol]. sulfolipid transport (18:1(9Z)/16:0), no gene assigned.
- Fumarate [chloroplast] + Succinate [cytosol] ⇌ Fumarate [cytosol] + Succinate [chloroplast]. succinate-fumarate antiport, chloroplast, no gene assigned.
- Sodium [cytosol] + L-Threonine [cytosol] ⇌ Sodium [chloroplast] + L-Threonine [chloroplast]. Neutral amino acid transporter (thr-L), chloroplast, encoded by CRv4_Au5.s2.g9042.t1.
- H+ [cytosol] + L-Threonine [cytosol] ⇌ H+ [chloroplast] + L-Threonine [chloroplast]. Amino acid transporter (thr-L), chloroplast, encoded by CRv4_Au5.s1.g1788.t1 or CRv4_Au5.s7.g14019.t1.
- H+ [cytosol] + L-Tryptophan [cytosol] ⇌ H+ [chloroplast] + L-Tryptophan [chloroplast]. Tryptophan permease, chloroplast, encoded by CRv4_Au5.s13.g4507.t1.
- ATP [cytosol] + H2O [cytosol] + Thiosulfate [cytosol] → ADP [cytosol] + H+ [cytosol] + Phosphate [cytosol] + Thiosulfate [chloroplast]. Thiosulfate porter, chloroplast (EC 3.6.3.25), encoded by (CRv4_Au5.s6.g12536.t1 and CRv4_Au5.s7.g14404.t1) or (CRv4_Au5.s6.g12536.t1 and CRv4_Au5.s6.g12873.t1).
- H+ [cytosol] + L-Tyrosine [cytosol] ⇌ H+ [chloroplast] + L-Tyrosine [chloroplast]. Tyrosine permease, chloroplast, encoded by CRv4_Au5.s13.g4507.t1.
- UDP [chloroplast] + UDP-glucose [cytosol] ⇌ UDP [cytosol] + UDP-glucose [chloroplast]. UDP-glucose antiporter, chloroplast, encoded by CRv4_Au5.s1.g1611.t1.
- UDP [cytosol] ⇌ H+ [chloroplast] + UDP [chloroplast]. UDP transport via diffusion, chloroplast, no gene assigned.
- H+ [cytosol] + L-Valine [cytosol] ⇌ H+ [chloroplast] + L-Valine [chloroplast]. Amino acid transporter (val-L), chloroplast, encoded by CRv4_Au5.s1.g1788.t1 or CRv4_Au5.s7.g14019.t1.
- UDP-galactose [cytosol] + UMP [chloroplast] ⇌ UDP-galactose [chloroplast] + UMP [cytosol]. UDP-galactose:UMP antiporter, chloroplast, encoded by CRv4_Au5.s1.g1611.t1.
- UMP [cytosol] ⇌ H+ [chloroplast] + UMP [chloroplast]. UMP transport via diffusion, chloroplast, no gene assigned.

Subsystem: Transport, chloroplast